(R)-miconazole (cpd41142) in ModelSEED biochemistry

formula C18H15Cl4N2O, charge 1; SMILES Clc1ccc(CO[C@@H](Cn2cc[nH+]c2)c2ccc(Cl)cc2Cl)c(Cl)c1; InChIKey BYBLEWFAAKGYCD-SFHVURJKSA-O

Synonyms: 1-[(2R)-2-[(2,4-dichlorobenzyl)oxy]-2-(2,4-dichlorophenyl)ethyl]-1H-imidazole

ChEBI 82894

Formed in:
- H2O [inside] + ATP [inside] + (R)-miconazole [inside] => ADP [inside] + Phosphate [inside] + H+ [inside] + (R)-miconazole [outside] (rxn55155)